Subunit: H2BC21
Organism: Homo sapiens

Complexes listed under this subunit:
H2A-H2B-TDIF2-PCNA complex: PCNA, H2AC20, H2BC21, DNTTIP2 [CORUM; PMID 12786946]
HT_DM_Cluster296: H2BC12, H2BC11, H2BC17, H2BC3, H2BC5, H2BC4 x5, TAF9, H2BC21, H2BC18, H2BC26, H2BC9, H2BC1, H2BC14, H2BC13, TAF9B [Compleat; PMID 22036573]
Chz1p/Htz1p/Htb1p complex: H2BC12, H2BC11, H2AZ1, H2BW2, H2BC17, H2BC3, H2BC5, H2BC4 x5, H2BC21, H2BC18, H2AZ2, H2BW1, H2BC26, H2BC9, H2BC1, H2BC15, H2BC14, H2BC13 [Compleat; PMID 17289584]
NAP-Z: H2BC12, H2BC11, H2AZ1, H2BW2, H2BC17, H2BC3, NAP1L1, H2BC5, H2BC4 x5, H2BC21, H2BC18, H2AZ2, H2BW1, H2BC26, H2BC9, H2BC1, NAP1L5, NAP1L3, NAP1L4, H2BC15, H2BC14, H2BC13, NAP1L2 [Compleat; PMID 14645854]
HT_SC_Cluster24: H2BC12, H2BC11, H2AZ1, H2BW2, H2BC17, H2BC3, CHKA, GSK3A, GSK3B, NAP1L1, H2BC5, H2BC4 x5, H2BC21, H2BC18, H2AZ2, H2BW1, BRSK2, H2BC26, BRSK1, H2BC9, H2BC1, NAP1L5, IPO9, NAP1L3, NAP1L4, H2BC15, H2BC14, H2BC13, ETNK1, NAP1L2, CHKB [Compleat]
HT_SC_Cluster16: DNM1L, BTAF1, SMARCA5, H2BC12, PSIP1, H2BC11, CENPB, H2BW2, TOP1, H2BC17, SMARCA1, H2BC3, DNM2, SMARCA2, SMARCA4, HDGF, H2BC5, H2BC4 x5, DNM1, H2BC21, TIGD6, TIGD2, TIGD5, ZRANB3, H2BC18, HDGFL1, TIGD3, TIGD7, H2BW1, HDGFL2, TIGD4, H2BC26, SMARCC2, SMARCC1, H2BC9, TOP1MT, H2BC1, H2BC15, H2BC14, H2BC13, CHRAC1, BAZ1A, RBFOX1, SMARCAL1, BAZ1B, DNM3, HDGFL3, JRKL [Compleat]